# uncharacterized protein
KEGG ortholog K07044

## Functional classification
* KEGG Orthology (KO) > Not Included in Pathway or Brite > Poorly characterized > Function unknown

## Genes in model organisms
* Mycobacterium tuberculosis H37Rv: Rv2777c
* Pseudomonas aeruginosa PAO1: PA0830, PA1542, PA3325

## Cross-references
* COG: COG3687
